Relations of Homo sapiens CCNT1 in PhosphoSitePlus, through Pathway Commons

CCNT1 has its phosphorylation controlled by PLK1 [PMID 21712546, 23186163, 23977272, 25159151].